Causal activity model. Organism: Danio rerio.

1. activity of ccdc32 [mutant phenotype: PMID 32307552]
   is causally upstream of or within regulation of cartilage development [mutant phenotype: PMID 32307552]

2. activity of ccdc32 [mutant phenotype: PMID 32307552]
   is causally upstream of or within determination of left/right symmetry [mutant phenotype: PMID 32307552]

3. activity of ccdc32 [mutant phenotype: PMID 32307552]
   is causally upstream of or within cerebellum development [mutant phenotype: PMID 32307552]

4. activity of ccdc32 [mutant phenotype: PMID 32307552]
   is causally upstream of or within cilium organization [mutant phenotype: PMID 32307552]
Other statements:
- ccdc32
- cerebellum development
- cilium organization
- determination of left/right symmetry
- molecular_function
- regulation of cartilage development

Gene products: ccdc32

Model: Determination of left/right symmetry enabled by ccdc32 Drer